# Choline-phosphate cytidylyltransferase (Choline-phosphate cytidylyltransferase 1, CCT1, UniProt Q9ZV56)

Organism: Arabidopsis thaliana
EC: 2.7.7.15;2.7.7.57;2.7.7.-

## Reactions catalysed
Cytidine triphosphate + Phosphorylcholine => Pyrophosphate + CDP-Choline
N-Methylethanolamine phosphate + Cytidine triphosphate + Hydrogen Ion => CDP-N-methylethanolamine + Pyrophosphate
N-Dimethylethanolamine phosphate + Cytidine triphosphate + Hydrogen Ion => CDP-N-dimethylethanolamine + Pyrophosphate

## Function
Choline-phosphate cytidylyltransferase 1 (CCT1) catalyzes a reaction in choline biosynthesis whereby phosphocholine is converted to CDP-choline. In Arabidopsis thaliana, CCT is encoded by two differentially expressed genes (CCT1, CCT2). It may take N-methylethanolamine phosphate and N-dimethylethanolamine phosphate as substrates to form CDP-N-methylethanolamine and CDP-N-dimethylethanolamine respectively.